Regulation of sensory perception enabled by chd7 Drer
Organism: Danio rerio
Type: Gene Ontology causal activity model
Gene products: chd7

Activities:
1. activity of chd7 [PMID 41664627]
   is causally upstream of or within sensory perception [PMID 41664627]